SLC26A1 (Homo sapiens): relations recorded in Recon X
The pairs below are inferred automatically from reactions and complexes. Any citations are for those, not for the pair itself.

SLC26A1 catalyses a step that follows the step catalysed by CA1 [PMID 7574487, 11101628, 11172051, 11676494, 12759755, 14600151]; CA12 [PMID 7574487, 11101628, 11172051, 11676494, 12759755, 14600151]; CA13 [PMID 7574487, 11101628, 11172051, 11676494, 12759755, 14600151]; CA2 [PMID 7574487, 11101628, 11172051, 11676494, 12759755, 14600151]; CA3 [PMID 7574487, 11101628, 11172051, 11676494, 12759755, 14600151]; CA4 [PMID 7574487, 11101628, 11172051, 11676494, 12759755, 14600151]; CA7 [PMID 7574487, 11101628, 11172051, 11676494, 12759755, 14600151]; CA9 [PMID 7574487, 11101628, 11172051, 11676494, 12759755, 14600151]; RRM1 [PMID 12759755, 14722772]; RRM2 [PMID 12759755, 14722772]; RRM2B [PMID 12759755, 14722772]; SLC11A2 [PMID 11076394, 11076396, 12759755, 14579113]; SLC13A3 [PMID 11076394, 11076396, 12759755, 14579113]; SLC13A4 [PMID 10535998, 12759755, 15607730]; SLC4A1 [PMID 11302728, 12027221, 12759755, 14722772]; SLC4A10 [PMID 12759755, 14722772]; SLC4A2 [PMID 11302728, 12027221, 12759755, 14722772]; SLC4A7 [PMID 10993873, 11875267, 12759755, 14722772]; SLC4A8 [PMID 12759755, 14722772]; SLC4A9 [PMID 11302728, 12027221, 12759755, 14722772]; SLC7A9 [PMID 11076394, 11076396, 12759755, 14579113]; SLCO1A2 [PMID 8787677, 9007731, 9334206, 12507753, 12759755]; SLCO1B1 [PMID 9007731, 9334206, 10358072, 12507753, 12759755]; SLCO1C1 [PMID 9007731, 9334206, 12507753, 12759755]; SLCO2A1 [PMID 8787677, 9334206, 12507753, 12759755].
SLC26A1 catalyses a step that follows the step catalysed by SLCO2B1 [PMID 9007731, 9334206, 12507753, 12759755]; SLCO3A1 [PMID 8787677, 9007731, 9334206, 12507753, 12759755]; SLCO4A1 [PMID 8787677, 9007731, 9334206, 12507753, 12759755].
SLC26A1 catalyses a step that precedes the step catalysed by PAPSS1 [PMID 7923357, 9576487, 9668121, 9771708, 11931637, 12713736 and 3 more]; PAPSS2 [PMID 7923357, 9576487, 9668121, 9714015, 9771708, 11931637 and 5 more]; RRM1 [PMID 12759755, 14722772]; RRM2 [PMID 12759755, 14722772]; RRM2B [PMID 12759755, 14722772]; SLC11A2 [PMID 11076394, 11076396, 12759755, 14579113]; SLC13A3 [PMID 11076394, 11076396, 12759755, 14579113]; SLC13A4 [PMID 10535998, 12759755, 15607730]; SLC25A10 [PMID 4441366, 12759755, 14598172]; SLC4A1 [PMID 11302728, 12027221, 12759755, 14722772]; SLC4A10 [PMID 12759755, 14722772]; SLC4A2 [PMID 11302728, 12027221, 12759755, 14722772]; SLC4A7 [PMID 10993873, 11875267, 12759755, 14722772]; SLC4A8 [PMID 12759755, 14722772]; SLC4A9 [PMID 11302728, 12027221, 12759755, 14722772]; SLC7A9 [PMID 11076394, 11076396, 12759755, 14579113]; SLCO1A2 [PMID 8787677, 9007731, 9334206, 12507753, 12759755]; SLCO1B1 [PMID 9007731, 9334206, 10358072, 12507753, 12759755]; SLCO1C1 [PMID 9007731, 9334206, 12507753, 12759755]; SLCO2A1 [PMID 8787677, 9334206, 12507753, 12759755]; SLCO2B1 [PMID 9007731, 9334206, 12507753, 12759755]; SLCO3A1 [PMID 8787677, 9007731, 9334206, 12507753, 12759755]; SLCO4A1 [PMID 8787677, 9007731, 9334206, 12507753, 12759755]; STS [PMID 1606923, 2969800, 10049998, 11886493, 12759755]; UROD [PMID 4424886, 4441366, 5099217, 8329439, 10585886, 12759755 and 1 more].
SLC26A1 controls transport of the chemical hydrogencarbonate [PMID 12759755]; oxalate(2-) [PMID 12759755]; sulfate [PMID 7923357, 12713736, 12759755, 23506885].